Organism: Pseudomonas aeruginosa PAO1
Location: Cytoplasmic
General function: signal transduction, regulation of transcription, DNA-templated
Specific function: signal transducer activity, sequence-specific DNA binding, ATP binding, transcription factor binding, DNA binding, transcription regulatory region DNA binding

Gene Ontology:
Function: signal transducer activity; sequence-specific DNA binding; ATP binding; transcription factor binding; DNA binding; transcription regulatory region DNA binding
Process: signal transduction; regulation of transcription, DNA-templated

Protein: probable transcriptional regulator (PA2005)